Caption: A translational roadmap for targeting the PCD network in renal IRI. (a) Multidimensional research models. The foundation relies on a triad of experimental systems. These include in vitro cell models to dissect molecular mechanisms, clinical patient samples to validate human relevance and discover biomarkers. They also include in vivo animal models to evaluate holistic efficacy and systemic safety. (b) Dual core considerations for therapeutic drugs. Successful translation hinges on balancing target specificity with drug safety. Target specificity means precise action on key nodal proteins of the PCD network, such as GPX4 for ferroptosis and GSDMD for pyroptosis. Drug safety involves minimizing off-target effects and long-term toxicity. Both are paramount for clinical viability. (c) Three fundamental translational challenges. Spatiotemporal complexity arises from heterogeneity in cell death pathways due to differences in cell types, kidney regions and injury phases. This leads to targeting ambiguity. And there is a biomarker gap. The lack of specific biomarkers that can distinguish the dominant death pathways in real time and non-invasively prevents treatment personalization. There is also a delivery and specificity hurdle. Systemic drug administration causes significant off-target side effects, while kidney-specific and cell-specific targeted delivery systems remain underdeveloped. (d) Five frontier research directions and core technologies. High-resolution mapping relies on spatial and single-cell technologies to decipher heterogeneity by charting “death maps” at cellular resolution. Dynamic network modeling uses computational biology to predict key “master switch” nodes within the network. Biomarker-driven clinical trials employ liquid biopsy to enable patient stratification and therapy efficacy monitoring. Intelligent nanomedicine uses stimuli-responsive delivery to achieve spatiotemporally precise drug release at the lesion site. Genetic circuit intervention applies CRISPR regulation to offer the potential for cell-specific “fine-tuning” therapies
Paper: Cross-talk among novel programmed cell death pathways: a decisive network in renal ischemia-reperfusion injury. Yalin Lou, et al. Front Immunol. 2026 Jun 18;17(NA). PMC13322891, F4
Pathway figure: Translational roadmap for targeting the PCD network in renal IRI
